Transport systems of one family in the Transporter Classification Database ().

Carboxysome shell protein CcmP; (Carbon dioxide concentrating mechanism protein) of 213 aas and as many as 4 peaks of moderate hydrophobicity, in a 2 + 2 TMS arrangement, that could be TMSs. The crystal structure is known (see Larsson et al. 2017 and the family description for details). The structure of CcmP, a tandem bacterial microcompartment domain protein from a β-carboxysome, forms a subcompartment within a microcompartment (Cai et al. 2013). Carboxysomes, encoded by 10 genes, can be heterologously produced in E. coli. Expression of carboxysomes in E. coli resulted in the production of icosahedral complexes similar to those from the native host. In vivo, the complexes were capable of both assembling with carboxysomal proteins and fixing CO2. Characterization of purified synthetic carboxysomes indicated that they were well formed in structure, contained the expected molecular components, and were capable of fixing CO2 in vitro. In addition, the postulated pore-forming protein CsoS1D, may modulate function (Bonacci et al. 2012).
  Example: CcmP of Synechococcus elongatus PCC 7942
  Substrates: carbon dioxide
  Protein: ccmP (Q31QW7) - Carboxysome shell protein CcmP - Synechococcus elongatus (strain ATCC 33912 / PCC 7942 / FACHB-805) (Anacystis nidulans R2)

Microcompartment protein, CcmP, of 212 aas.
  Example: CcmP of Spirulina subsalsa
  Substrates: carbon dioxide
  Protein: WP_017307027.1 - microcompartments protein - Spirulina subsalsa - 1 TMS

CsoS1D of 213 aas and 4 moderately hydrophobic peaks in a 2 + 2 TMS arrangement. It is a pore-forming protein in a cyanobacterial carboxysome, and it modulates the function of this enclosed protein machinary (Bonacci et al. 2012).
  Example: CsoS1D of Microcystis aeruginosa
  Substrates: carbon dioxide
  Protein: GCA95139.1 - CsoS1D - Microcystis aeruginosa 11-30S32 - 1 TMS

Together, these records describe The Bacterial Microcompartment Shell/Pore-forming Protein-3 (BMC-SP3) Family (TC 1.S.3).